Lysine catabolism

Organism: Homo sapiens
Source: Reactome R-HSA-71064; GO: obsolete lysine catabolic process (GO:0006554)

Part of: Amino acid and derivative metabolism
Contains the pathways:
- OADH complex synthesizes glutaryl-CoA from 2-OA

In humans, most catabolism of L-lysine normally proceeds via a sequence of seven reactions which feeds into the pathway for fatty acid catabolism. In the first two reactions, catalyzed by a single enzyme complex, lysine is combined with alpha-ketoglutarate to form saccharopine, which in turn is cleaved and oxidized to yield glutamate and alpha-ketoadipic semialdehyde. The latter molecule is further oxidized to alpha-ketoadipate. Alpha-ketoadipate is oxidatively decarboxylated by the alpha-ketoglutarate dehydrogenase complex (the same enzyme complex responsible for the conversion of alpha-ketoglutarate to succinyl-CoA in the citric acid cycle), yielding glutaryl-CoA. Glutaryl-CoA is converted to crotonyl-CoA, crotonyl-CoA is converted to beta-hydroxybutyryl-CoA, and beta-hydroxybutyryl-CoA is converted to acetoacetyl-CoA. The products of lysine catabolism are thus exclusively ketogenic; i.e., under starvation conditions they can be used for the synthesis of ketone bodies, beta-hydroxybutyrate and acetoacetate, but not for the net synthesis of glucose (Cox 2001; Goodman and Freeman 2001).
Evidence (PubMed): 6434529, 12126930

Steps, following the curated links (steps without a link are placed after those that make their inputs), forming a cycle whose starting point here is arbitrary:

(1) Exchange of cytosolic 2-oxoadipate for mitochondrial 2-oxoglutarate
SLC25A21, the mitochondrial 2-oxodicarboxylate carrier, mediates the exchange of 2-oxoadipate and 2-oxoglutarate across the inner mitochondrial membrane. While the exchange is reversible, under physiological conditions it proceeds in the direction of 2-oxoadipate import into the mitochondrial matrix and 2-oxoglutarate export (Fiermonte et al. 2001).
Inputs: 2-OA [cytosol] + 2OG [mitochondrial matrix]
Outputs: 2-OA [mitochondrial matrix] + 2OG [cytosol]
Catalyst: SLC25A21 [mitochondrial inner membrane], alpha-ketoglutarate transmembrane transporter activity
Where:
  2-OA = 2-oxoadipate(2-)
  2OG = 2-oxoglutarate(2-)
Evidence (PubMed): 11083877
Follows, from another pathway: GOT2 transaminates OA and L-Glu (in Malate-aspartate shuttle)
Leads to: step 2
Leads on, in another pathway, to: PXLP-K259-GOT1 transaminates 2-OG and L-Asp (in Malate-aspartate shuttle); DHTKD1 dimer decarboxylates 2-OA (in OADH complex synthesizes glutaryl-CoA from 2-OA)

(2) 2-oxoadipate + L-glutamate => 2-oxoglutarate + L-2-aminoadipate
Kynurenine/alpha-aminoadipate aminotransferase (AADAT) catalyzes the reversible reaction of alpha-ketoadipate and glutamate to form alpha-aminoadipate and alpha-ketoglutarate. Crystallographic studies have demonstrated that active AADAT enzyme is a homodimer with a pyridoxal phosphate moiety covalently attached to each monomer (Han et al. 2008; Rossi et al. 2008). The enzyme is inferred to be located within the mitochondrion because of a mitochondrial localization sequence motif at the aminoterminal end of the AADAT polypeptide (Goh et al. 2002).
Inputs: 2-OA + L-Glu
Outputs: 2OG + 2AMA
Compartment: mitochondrial matrix
Catalyst: AADAT dimer, L-2-aminoadipate:2-oxoglutarate transaminase activity (EC 2.6.1.39)
Where:
  L-Glu = L-glutamate(1-)
  2AMA = L-2-aminoadipate(1-)
  AADAT dimer = complex of 2 PXLP-AADAT
  PXLP-AADAT: with N6-pyridoxal phosphate-L-lysine at 263
Evidence (PubMed): 12126930, 18056996, 18056995
Leads to: step 3, step 1

(3) lysine + alpha-ketoglutarate +NADPH + H+ => saccharopine + NADP+ + H2O
The saccharopine dehydrogenase activity of lysine-ketoglutarate reductase / saccharopine dehydrogenase homotetramer in the mitochondrial matrix catalyzes the reaction of lysine, alpha-ketoglutarate, and NADPH + H+ to form saccharopine, NADP+, and H2O (Markovitz et al. 1984; Sacksteder et al. 2001).
Inputs: NADPH + 2OG + H+ + L-Lys
Outputs: NADP+ + H2O + SACN
Compartment: mitochondrial matrix
Catalyst: AASS tetramer, saccharopine dehydrogenase (NADP+, L-lysine-forming) activity (EC 1.5.1.8)
Where:
  L-Lys = L-lysinium(1+)
  SACN = L-saccharopinate(1-)
  AASS tetramer = complex of 4 AASS
Evidence (PubMed): 10775527, 6434529
Leads to: step 4

(4) AASS tetramer oxidises SACN to 2AMAS
The saccharopine dehydrogenase activity of lysine-ketoglutarate reductase / saccharopine dehydrogenase homotetramer in the mitochondrial matrix catalyzes the reaction of saccharopine (N6-(L-1,3-Dicarboxypropyl)-L-lysine), H2O, and NAD+ to form 'L-2-Aminoadipate 6-semialdehyde, glutamate, and NADH + H+ (Markovitz et al. 1984; Sacksteder et al. 2001).
Inputs: NAD + H2O + SACN
Outputs: NADH + L-Glu + 2AMAS + H+
Compartment: mitochondrial matrix
Catalyst: AASS tetramer, saccharopine dehydrogenase (NAD+, L-glutamate-forming) activity (EC 1.5.1.9)
Where:
  2AMAS = L-allysine zwitterion
Evidence (PubMed): 10775527, 6434529
Leads to: step 2, step 11

(5) CRYM reduces P2C to PPCA
The ketimine reductase mu-crystallin protein (CRYM) is a key enzyme in the pipecolate pathway, which is the main lysine degradation pathway in the brain. One substrate from the pipecolate pathway that can be reduced by CRYM is piperideine-2-carboxylate (P2C) to L-pipecolic acid (PPCA) (Hallen et al 2015). CRYM is also a thyroid hormone binding protein, able to bind and transport 3,5,3'-triiodo-L-thyronine (T3) into nuclei and regulate thyroid hormone-related gene expression (Cheng et al. 2007).
Inputs: H+ + NADPH + P2C
Outputs: PPCA + NADP+
Compartment: peroxisomal matrix
Catalyst: CRYM, delta1-piperideine-2-carboxylate reductase activity (EC 1.5.1.21)
Where:
  P2C = 1-piperideine-2-carboxylic acid zwitterion
  PPCA = L-pipecolic acid zwitterion
Evidence (PubMed): 25931162, 17242435
Leads to: step 6

(6) PIPOX oxidises PPCA to P6C
Peroxisomal sarcosine oxidase (PIPOX aka L-pipecolate oxidase) is an important enzyme in the pipecolate pathway of lysine degradation. The saccharopine pathway is the predominant lysine degradative pathway in extracerebral tissues, whereas the pipecolate pathway predominates in adult brain. PIPOX can mediate the oxidation of L-pipecolate (PPCA) to (S)-1-piperideine-6-carboxylate (P6C), an intermediate in equilibrium with alpha-aminoadipate delta-semialdehyde (AAS), which connects the two degradative pathways. Patients lacking PIPOX accumulate PPCA which can lead to psychiatric and neurological disorders (Dodt et al. 2000, Hallen et al. 2013).
Inputs: PPCA + O2
Outputs: H+ + H2O2 + P6C
Compartment: peroxisomal matrix
Catalyst: PIPOX, L-pipecolate oxidase activity (EC 1.5.3.7)
Where:
  P6C = (S)-1-piperideine-6-carboxylate
Evidence (PubMed): 24043460, 10642506
Leads to: step 7

(7) P6C transforms to 2AMAS
The saccharopine pathway is the predominant lysine degradative pathway in extracerebral tissues, whereas the pipecolate pathway predominates in adult brain. (S)-1-piperideine-6-carboxylate (P6C), an intermediate of the pipecolate pathway, is in equilibrium with alpha-aminoadipate delta-semialdehyde (2AMAS), an intermediate of the saccharopine pathway, so its spontaneous formation can connect the two degradative pathways (Hallen et al. 2013).
Inputs: H+ + H2O + P6C
Outputs: 2AMAS
Compartment: peroxisomal matrix
Evidence (PubMed): 24043460
Leads to: step 8

(8) 2AMAS transport from peroxisome to mitochondrial matrix
Alpha-aminoadipate delta-semialdehyde (2AMAS), formed in the peroxisome, can translocate by an unknown process to the mitochondrial matrix where it can enter the saccharopine pathway of lysine catabolism (Hallen et al. 2013).
Inputs: 2AMAS [peroxisomal matrix]
Outputs: 2AMAS [mitochondrial matrix]
Evidence (PubMed): 24043460
Leads to: step 11

(9) HYKK phosphorylates 5HLYS
Hydroxylysine kinase (HYKK) phosphorylates 5-hydroxylysine (5HLYS), derived from food and collagen breakdown, to 5-phosphonooxy-L-lysine (5PHL) using GTP as the preferential phosphate donor (Veiga-da-Cunha et al. 2012).
Inputs: 5HLYS + GTP
Outputs: GDP + 5PHL + H+
Compartment: mitochondrial matrix
Catalyst: HYKK, hydroxylysine kinase activity (EC 2.7.1.81)
Where:
  5HLYS = erythro-5-hydroxy-L-lysinium(1+)
  5PHL = erythro-5-phosphonatoooxy-L-lysinium(1-)
Evidence (PubMed): 22241472
Leads to: step 10

(10) PXLP-K278-PHYKPL tetramer hydrolyses 5PHL
In mitochondria, ethanolamine-phosphate phospho-lyase and 5-phosphohydroxy-L-lysine phospho-lyase (ETNPPL and PHYKPL respectively) are two closely related pyridoxal-phosphate-dependent, homotetrameric ammoniophospholyases that hydrolyse phosphoethanolamine (PETA) and 5-phosphohydroxylysine (5PHL) respectively (Veiga-da-Cunha et al. 2012). PETA is a component and a precursor of phospholipids whereas 5PHL is a breakdown product of collagen. ETNPPL utilises one pyridoxal 5'-phosphate (PXLP) as cofactor per subunit.
Inputs: H2O + 5PHL
Outputs: NH4+ + Pi + 2AMAS
Compartment: mitochondrial matrix
Catalyst: PHYKPL tetramer, lyase activity (EC 4)
Where:
  PHYKPL tetramer = complex of 4 PXLP-K278-PHYKPL
  PXLP-K278-PHYKPL: with N6-pyridoxal phosphate-L-lysine at 278
Evidence (PubMed): 22241472
Leads to: step 11

(11) alpha-aminoadipoate semialdehyde + NAD+ => alpha-aminoadipate + NADH + H+
Alpha-aminoadipic semialdehyde dehydrogenase (ALDH7A1) catalyzes the reaction of alpha-aminoadipic semialdehyde and NAD+ to form alpha-aminoadipate and NADH + H+ (Mills et al. 2006). Unpublished crystallographic data (PDB 2J6L) indicate that the enzyme is a homodimer. Recent immunofluorescence studies of both endogenous and GFP-tagged ALDH7A1 proteins in cultured human embryonic kidney cells indicate that the protein is present in both mitochondria and the cytosol (Wong et al. 2010).
Inputs: NAD + H2O + 2AMAS
Outputs: NADH + 2AMA + 2 H+
Compartment: mitochondrial matrix
Catalyst: ALDH7A1 tetramer, L-aminoadipate-semialdehyde dehydrogenase [NAD(P)+] activity (EC 1.2.1.31)
Where:
  ALDH7A1 tetramer = complex of 4 ALDH7A1
Evidence (PubMed): 16491085, 19885858
Leads to: step 12

(12) 2-oxoglutarate + L-2-aminoadipate => 2-oxoadipate + L-glutamate
Kynurenine/alpha-aminoadipate aminotransferase (AADAT) catalyzes the reversible reaction of alpha-aminoadipate and alpha-ketoglutarate to form alpha-ketoadipate and glutamate. Crystallographic studies have demonstrated that active AADAT enzyme is a homodimer with a pyridoxal phosphate moiety covalently attached to each monomer (Han et al. 2008; Rossi et al. 2008). The enzyme is inferred to be located within the mitochondrion because of a mitochondrial localization sequence motif at the aminoterminal end of the AADAT polypeptide (Goh et al. 2002).
Inputs: 2OG + 2AMA
Outputs: 2-OA + L-Glu
Compartment: mitochondrial matrix
Catalyst: AADAT dimer, L-2-aminoadipate:2-oxoglutarate transaminase activity (EC 2.6.1.39)
Evidence (PubMed): 12126930, 18056996, 18056995
Leads on, in another pathway, to: DHTKD1 dimer decarboxylates 2-OA (in OADH complex synthesizes glutaryl-CoA from 2-OA)

(13) glutaryl-CoA + FAD => crotonyl-CoA + FADH2 + CO2
Mitochondrial glutaryl-CoA dehydrogenase (GCDH) catalyzes the reaction of glutaryl-CoA and FAD to form crotonyl-CoA, FADH2, and CO2. The active enzyme is a tetramer of GCDH polypeptides lacking a 44-residue aminoterminal mitochondrial targeting sequence. Mutations in GCDH cause glutaric aciduria type 1 in vivo (Fu et al. 2004; Keyser et al. 2008).
Inputs: FAD + GL-CoA + 2 H+
Outputs: CO2 + crotonyl-CoA + FADH2
Compartment: mitochondrial matrix
Catalyst: GCDH tetramer, glutaryl-CoA dehydrogenase activity (EC 1.3.8.6)
Where:
  GL-CoA = glutaryl-CoA(5-)
  crotonyl-CoA = crotonoyl-CoA(4-)
  GCDH tetramer = complex of 4 GCDH, 4 FAD
Evidence (PubMed): 18775954, 15274622
Follows, from another pathway: DLST transfers glutaryl to CoA (in OADH complex synthesizes glutaryl-CoA from 2-OA)
Leads on, in another pathway, to: Crotonoyl-CoA+H2O => (S)-3-Hydroxybutanoyl-CoA (in Beta oxidation of butanoyl-CoA to acetyl-CoA)

Members (sub-pathways included) (12): AADAT, AASS, ALDH7A1, CRYM, DHTKD1, DLD, DLST, GCDH, HYKK, PHYKPL, PIPOX, SLC25A21